Caption: T-cell receptor (TCR) binding to antigen-loaded MHC-II triggers T-cell initial activation. TCR mediates protein kinase C (PKC) and subsequent Raf stimulation, leading to the activation of mitogen-activated protein kinase (MAPK) cascade and AP-1 phosphorylation, NFAT dephosphorylation by calcineurin, FOXO1 phosphorylation and activation by protein kinase C-delta (PKC-δ) and JAK/STAT pathway activation, ultimately leading to PD-1 expression and T-cell activation [].
Paper: Targeting Protein Kinases to Enhance the Response to anti-PD-1/PD-L1 Immunotherapy. Marilina García-Aranda, et al. Int J Mol Sci. 2019 May;20(9):2296. PMC6540309, Figure 1
Pathway figure: T-cell receptor (TCR) binding to antigen-loaded MHC-II triggers T-cell initial activation
